Caption: Overview of the E. coli–S. cerevisiae co-culture system for de novo resveratrol biosynthesis. The resveratrol pathway is divided into two modules for co-culture-based biosynthesis: the upstream E. coli module for p-coumaric acid production and the downstream S. cerevisiae module for p-coumaric acid-to-resveratrol conversion. Improved resveratrol production can be achieved through optimization of inoculated cell number ratios, fermentation temperatures, and cultivation times. A solid line represents an enzymatic reaction through an indicated enzyme whereas the dashed line represents reaction involving multiple enzymes. Overexpressed enzymes are labeled in red text with red arrows. Enzymes encoded by the genes shown are aroGfbr, feedback-inhibition-resistant 3-deoxy-d-arabinoheptulosonate-7-phosphate synthase; tyrAfbr, feedback-inhibition-resistant chorismate mutase/prephenate dehydrogenase; TAL, tyrosine ammonia lyase; 4CL, 4-coumarate-CoA ligase; STS, resveratrol synthase; ACC1S659A,S1157A, inhibition-resistant acetyl-CoA carboxylase. The tyrR, a transcription factor that represses tyrosine synthesis pathway genes, is deleted in the upstream module
Paper: De novo resveratrol production through modular engineering of an Escherichia coli–Saccharomyces cerevisiae co-culture. Shuo-Fu Yuan, et al. Microb Cell Fact. 2020;19:143. PMC7362445, F1
Pathway figure: Overview of the E. coli–S. cerevisiae co-culture system for de novo resveratrol biosynthesis
